ZBTB25: innate immunity interactions
Curated in InnateDB. Organism: Homo sapiens.

- ZBTB25 interacts with MDFI (physical association). pull down, T cell, embryonic kidney cell line, PMID 16189514; affinity chromatography technology, PMID 16189514